Relations of Homo sapiens OTOP1 in Comparative Toxicogenomics Database, through Pathway Commons

OTOP1 is affected by Arsenic [PMID 25304211]; Resveratrol [PMID 23557933]; benzo[a]pyrene [PMID 27901495]; valproic acid [PMID 29154799].